Ortholog: transforming acidic coiled-coil-containing protein 1
KEGG ortholog K14281
Symbol: TACC1

## Functional classification
* KEGG Orthology (KO) > Brite Hierarchies > Protein families: genetic information processing > Chromosome and associated proteins
* Chromosome and associated proteins > Eukaryotic type > Sister chromatid separation proteins > TACC proteins

## Genes in model organisms
* Homo sapiens (human): TACC1
* Mus musculus (house mouse): Tacc1
* Rattus norvegicus (rat): Tacc1
* Danio rerio (zebrafish): tacc1

## References
* Still IH et al. Cloning of TACC1, an embryonically expressed, potentially transforming coiled coil containing gene, from the 8p11 breast cancer amplicon. Oncogene 18:4032-8 (1999) PMID:10435627
* Peset I and Vernos I. The TACC proteins: TACC-ling microtubule dynamics and centrosome function. Trends Cell Biol 18:379-88 (2008) PMID:18656360
